Organism: Mus musculus
Source: CORUM 5.0

Subunits:
- Nr3c1
- Tacc1

Complex: Nr3c1-Tacc1 complex